enabled by AQR1 Scer
Organism: Saccharomyces cerevisiae S288C
Type: Gene Ontology causal activity model

Activities:
1. threonine efflux transmembrane transporter activity, enabled by AQR1 [mutant phenotype: PMID 34887841]
   occurs in: plasma membrane [PMID 34887841]
   part of: amino acid export across plasma membrane [PMID 34887841]

2. threonine efflux transmembrane transporter activity, enabled by QDR2 [mutant phenotype: PMID 34887841]
   occurs in: plasma membrane [PMID 34887841]
   part of: amino acid export across plasma membrane [PMID 34887841]

3. threonine efflux transmembrane transporter activity, enabled by QDR3 [mutant phenotype: PMID 34887841]
   occurs in: plasma membrane [PMID 34887841]
   part of: amino acid export across plasma membrane [PMID 34887841]

Gene products: AQR1, QDR2, QDR3